striatin-interacting protein
KEGG ortholog K27960
Symbol: STRIP, FAR11

Genes in model organisms:
- Homo sapiens (human): STRIP2, STRIP1
- Mus musculus (house mouse): Strip1, Strip2
- Drosophila melanogaster (fruit fly): Strip
- Saccharomyces cerevisiae (budding yeast): FAR11
